Glycogen storage disease type V
KEGG disease H01943
Also called: McArdle disease
Category: Inherited metabolic disorder

Glycogen storage disease type V (GSD-V), also known as McArdle disease, is an autosomal recessive disorder of glycogen metabolism. GSD-V is caused by mutations in the PYGM gene, which encodes muscle glycogen phosphorylase. It is characterized by exercise intolerance, muscle cramping, and myoglobinuria.

Genes
  PYGM (glycogen phosphorylase, muscle associated)

Pathways
  Starch and sucrose metabolism (hsa00500)

Networks
  Glycogen metabolism (nt06017)

Parent group
  Glycogen storage disease
  Muscle glycogen storage disease

Classification
  Human diseases in ICD-11 classification > 05 Endocrine, nutritional or metabolic diseases > Metabolic disorders > Inborn errors of metabolism > 5C51  Inborn errors of carbohydrate metabolism
  Pathway-based classification of diseases > Carbohydrate metabolism > nt06017  Glycogen metabolism

Cross-references
  ICD-11: 5C51.3
  MeSH: D006012
  OMIM: 232600

References
  Andersen ST et al. Do carriers of PYGM mutations have symptoms of McArdle disease? Neurology 67:716-8 (2006) PMID:16924035 [gene marker]
  Andreu AL et al. McArdle disease: molecular genetic update. Acta Myol 26:53-7 (2007)
